Ether lipid biosynthesis: steps and enzymes across species

Class: Glycerolipid metabolism. Curated in 8 organisms.

Members:
- Alkyldihydroxyacetonephosphate synthase, peroxisomal (EC 2.5.1.26), 4 proteins: a long chain fatty alcohol + a 1-acylglycerone 3-phosphate = a 1-O-alkylglycerone 3-phosphate + a long-chain fatty acid + H(+); 1-hexadecanoylglycerone 3-phosphate + hexadecan-1-ol = 1-O-hexadecylglycerone 3-phosphate + hexadecanoate + H(+); 1-hexadecanoylglycerone 3-phosphate + a long-chain fatty acid = a 1-acylglycerone 3-phosphate + hexadecanoate
- Alkyldihydroxyacetonephosphate synthase (EC 2.5.1.26), 3 proteins: a long chain fatty alcohol + a 1-acylglycerone 3-phosphate = a 1-O-alkylglycerone 3-phosphate + a long-chain fatty acid + H(+)
- Alkylglycerone-phosphate synthase (EC 2.5.1.26), 1 protein: a long chain fatty alcohol + a 1-acylglycerone 3-phosphate = a 1-O-alkylglycerone 3-phosphate + a long-chain fatty acid + H(+)
